Reaction: UDP + dephospho-lipid IVA (Brucella) + H(+) = UDP-2-N-[(3R)-3-hydroxydodecanoyl]-3-N-[(3R)-3-hydroxyhexanoyl]-alpha-3-amino-3-deoxy-D-glucosamine + lipid X (Brucella)
Mass and charge balanced.

The same reaction in each source database:
- MetaCyc: lipid X (Brucella) + UDP-2-N-[(3R)-3-hydroxydodecanoyl]-3-N-[(3R)-3-hydroxyhexanoyl]-alpha-3-amino-3-deoxy-D-glucosamine => dephospho-lipid IVA (Brucella) + UDP + H+

Names: lipid-A-disaccharide synthase
EC numbers: 2.4.1.182 (lipid-A-disaccharide synthase)
Source identifiers: MetaCyc RXN2B4Q-52
MetaNetX MNXR193963
